MLLT10: innate immunity interactions
Curated in InnateDB. Organism: Homo sapiens.

EGR1 interacts with MLLT10 (physical association; MLLT10 dna). chromatin immunoprecipitation assay, lymphocyte, chronic myeloid leukemia cell line, PMID 20690147